Curated chemical-gene interactions, Comparative Toxicogenomics Database
Organism: Rattus norvegicus

The compound affects the expression of mRNA:
- Acly, Actn1, Adam17, Aifm2, Akt2, Alox15, Amigo2, Anxa1, Apaf1, Apbb1, Apbb2, Apbb3, Apex2, Api5, Aplp1, App, Araf, Arhgef6, Atm, Aurka, Aurkb, Aven, Babam2, Bag1, Bag3, Bak1, Bax, Bbc3, Bcl2l1, Bcl2l10, Bcl2l11, Bcl2l13, Bcl2l14, Bcl3, Bcl6, Bex3, Bfar, Bid, Bik, Bin1, Bin3, Birc3, Birc5, Bnip3, Bnip3l, Brca1, Brinp1, Brinp2, Btg1, Btg3, Bzw1, Cables1, Calm2, Camk2a, Camk2b, Camk2g, Cand1, Card9, Casp12, Casp4, Casp7, Casp8, Casp8ap2, Ccnb1, Ccnd1, Ccne1, Ccne2, Ccnf, Ccnh, Ccnj, Ccnt2, Ccpg1, Cd3g, Cdc20, Cdc23, Cdc25b, Cdc25c, Cdc26, Cdc34, Cdc37l1, Cdc6, Cdc7, Cdca2, Cdca3, Cdca4, Cdk1, Cdk11b, Cdk13, Cdk2, Cdk6, Cdkn1a, Cdkn1c, Cdkn3, Cebpb, Cenpf, Cfdp1, Cgrrf1, Chek2, Cidea, Cit, Clk1, Col18a1, Cort, Crk, Cse1l, Csnk1d, Cstb, Ctcf, Cul1, Cul2, Cul5, Cwf19l1, Cwf19l2, Dad1, Dap, Dap3, Daxx, Ddit3, Ddit4, Dedd, Dhx16, Diablo, Dlg5, Dlgap5, Dnajb9, Dnase1l3, Dnase2, Dst, Dtymk, Dusp1, Dusp22, E2f1, E2f5, Ebag9, Egfr, Egln3, Elk1, Eral1, Erf, Espl1, Fadd, Faf1, Faim2, Fbxo2, Fem1b, Fgf2, Fgf9, Fis1, Foxn3, Foxo3 (PMID 22546817)
- Fxr1, Fyn, Fzr1, G6pd, Gadd45a, Gadd45g, Gfi1b, Gnrh1, Gpx1, Haus1, Hipk1, Hmox1, Hrk, Hspa1a, Hspa9, Id2, Idh3b, Ifitm1, Igf1, Il10, Il18, Inpp5d, Irak3, Isg15, Itm2b, Jmjd6, Jun, Junb, Jund, Katna1, Kif20b, Klf10, Lcn2, Lgals12, Lgals7, Lgi1, Litaf, Lsp1, Mafk, Mageh1, Map3k10, Map3k6, Mapk12, Mapk13, Mapk3, Mapk8ip1, Mcrs1, Mdc1, Mdk, Mdm2, Mdm4, Men1, Mki67, Moap1, Mrtfa, Msh2, Mtch1, Myc, Mycn, Nacc1, Nampt, Ndc80, Ndn, Nedd8, Nek3, Nfkb1, Nfu1, Nfyc, Nop2, Notch1, Notch2, Npm1, Nradd, Nsmaf, Ntn1, Nuf2, Opa1, Pard6a, Parm1, Pdcd2, Pdcd6, Pdgfa, Pgf, Phlda1, Pidd1, Plagl2, Plcb1, Plekhf1, Plk1, Plk2, Plk4, Pmp22, Ppp1r13b, Prkcd, Psmd1, Ptn, Pttg1, Pycard, Rabep1, Rad1, Rap1a, Rara, Rb1, Rbl2, Ret, Rgs2, Ripk2, Rnd3, Rnf34, Rtn4, S100a6, Sart1, Scn2a, Septin7, Serinc3, Sf1, Sgk1, Sgpl1, Sgpp1, Sipa1, Sirt2, Slc12a4, Smpd3, Sod1, Son, Spag5, Spata3, Sqstm1, Src, Srsf5, Steap3, Stk17b, Sugt1, Syvn1, Tada3, Tcf19, Tcf7, Tfdp2, Tgfb1, Tgfb3, Tgm2, Tial1, Timp3, Tmbim6, Tnfaip8, Tnfrsf1a, Tp53, Tradd, Trib3, Tsc1 (PMID 22546817)
- Tsc2, Ttk, Tube1, Ube2c, Unc5b, Vegfb, Vegfc, Vhl, Vwa5a, Wee1, Wt1, Wwox, Wwp2, Zbtb16, Zbtb17, Zmat3 (PMID 22546817)
- Fgf1, Fgf19, Fgfr1, Fgfr4, Fzd6, Fzd7, Ntrk2, Wnt3a, Wnt4, Wnt9a, Wnt9b (PMID 19130878)
- Grid1, Grin2c, Grin3b, Gsta5, Gstm3, Gstm4, Gstm6, Gsto2 (PMID 19440498)
- Adrb1, Adrb2, Chrm2, Chrm4, Chrna4, Slc18a3, Slc6a2 (PMID 18812211)
- Htr1d, Htr2b, Htr2c, Htr6 (PMID 18835401)

The compound results in decreased expression of mRNA:
- Aadac, Acsm3, Aqp11, Aqp9, Atp2a2, Cgn, Chrna1, Cldn2, Cyp8b1, Hibadh, Insig2, Klf9, Lmbrd1, Nags, Nnt, P2rx4, Pdk1, Pdk4, Plpp3, Rbl2, Sall1, Shld2, Slc10a1, Slc13a3, Slc16a1, Slc16a11, Slc16a2, Slc16a4, Slc16a7, Slc17a2, Slc17a3, Slc17a5, Slc19a2, Slc22a23, Slc29a1, Slc2a2, Slc31a2, Slc34a2, Slc5a6, Slc6a12, Slc7a2, Tle1, Ttpa, Uqcrh (PMID 23153324)
- Eif4a1, Ifi35, Ifi44, Ifi47, Ifih1, Ifit2, Ifit3, Ifitm3, Irf7, Irf9, Irgm, Isg15, Isg20, Jak2, Mx1, Mx2, Oasl, Rig1, Rnasel, Stat2, Uba7, Ube2l6, Ube2n, Usp18 (PMID 34051100)
- Adra2b, Chgb, Chrm1, Chrna2, Chrna3, Chrna5, Chrnb4, Dbh, Drd4, Nefh, Slc18a1 (PMID 18812211)
- Fgf12, Fgf17, Fgf2, Fgf21, Fzd3, Fzd9, Ntrk3, Wnt2, Wnt2b, Wnt5a, Wnt7a (PMID 19130878)
- Gpx1, Gpx6, Gria2, Grik3, Grin2b, Gstt3, Mgst2, Sod1 (PMID 19440498)
- Htr1a, Htr3a, Htr3b, Htr5b, Slc6a4 (PMID 18835401)
- Gabra1, Gabrb3, Gabrg1 (PMID 9600394)
- Gabrg2 (PMID 9302086)
- Gja1 (PMID 8068183)
- Penk (PMID 20682304)

The compound results in increased expression of mRNA:
- Abcc1, Aurka, Bcat1, Ccnb1, Ccnb2, Cdca8, Cdkn3, Cenpe, E2f1, E2f8, Ect2, Elovl7, H2az1, Hk2, Kif18b, Lamb1, Lmnb1, Lrrc1, Mmd, Mmp9, Nt5dc2, Pbk, Pcna, Pttg1, Rfc4, Slc38a1, Trip13 (PMID 23153324)
- Chrm5, Chrna7, Comt, Drd3, Grk2, Nefl, Nefm, Slc6a3, Slc6a8, Th (PMID 18812211)
- Avpr1b, Cckbr, Crh, Npy, Nts, Sstr3, Tac1, Tac4, Vipr2 (PMID 20682304)
- Bex3, Fgf22, Fgf9, Fzd1, Fzd2, Klk1b3, Ntf4, Ntrk1, Wnt6 (PMID 19130878)
- Gpx3, Gpx4, Gria1, Grin1, Grina, Gsta5, Gsto1, Gstp1, Sod2 (PMID 19440498)
- Cyp1a1, Cyp1a2, Cyp1b1 (PMID 10910964)
- Htr5a, Tph1 (PMID 18835401)
- Il1b, Tnf (PMID 15135310)
- Ddit3 (PMID 28844784)
- Gabrb3 (PMID 9302086)
- Pgr (PMID 10774817)

The compound results in increased activity of protein:
- Casp3, Casp9 (PMID 12831855)
- Ahr (PMID 14636698)
- Esr1 (PMID 17174995)
- Fyn (PMID 21801747)
- Prkcd (PMID 15033812)

The compound results in decreased expression of protein:
- Cdh2, Gja1, Tjp1 (PMID 15082077)
- Gjb2 (PMID 8068183)

The compound results in increased expression of protein:
- Il6, Tnf (PMID 13129777)
- Slc6a3 (PMID 11719704)

The compound results in decreased activity of protein:
- Casp3 (PMID 10200566)
- Tgfb1 (PMID 11238185)

The compound results in increased phosphorylation of protein:
- Mapk1, Mapk3 (PMID 15531431)

The compound affects the localization of protein:
- Cycs (PMID 12831855)

The compound results in decreased expression of protein modified form:
- Gja1 (PMID 15082077)

The compound results in decreased phosphorylation of protein:
- Gja1 (PMID 18040759)

The compound results in increased cleavage of protein:
- Parp1 (PMID 15183012)

The compound results in increased secretion of protein:
- Prl (PMID 15811834)

Interactions in context:
- the compound inhibits the reaction [TGFB1 protein results in increased activity of CASP3 protein] (PMID 10200566)
- the compound promotes the reaction [CASP3 protein results in increased cleavage of and results in increased activity of PRKCD protein] (PMID 21801747)
- FYN protein promotes the reaction [the compound promotes the reaction [CASP3 protein results in increased cleavage of and results in increased activity of PRKCD protein]] (PMID 21801747)
- [Hexachlorocyclohexane co-treated with the compound] results in increased activity of CASP3 protein (PMID 20036686)
- rottlerin inhibits the reaction [the compound results in increased activity of CASP3 protein] (PMID 12831855)
- SNCA protein promotes the reaction [the compound results in increased expression of CASP3 protein] (PMID 15987830)
- [Hexachlorocyclohexane co-treated with the compound] results in increased activity of CASP7 protein (PMID 20036686)
- manganese(III)-tetrakis(4-benzoic acid)porphyrin inhibits the reaction [the compound affects the localization of CYCS protein] (PMID 12831855)
- FYN protein promotes the reaction [the compound results in increased phosphorylation of PRKCD protein] (PMID 21801747)
- the compound promotes the reaction [NGF protein results in increased expression of GAP43 mRNA] (PMID 28385489)
- chaetoglobosins inhibits the reaction [the compound results in decreased phosphorylation of GJA1 protein] (PMID 18040759)
- the compound promotes the reaction [[Colforsin co-treated with Rolipram co-treated with Picrotoxin] results in increased phosphorylation of MAPK1 protein] (PMID 35137321)
- the compound promotes the reaction [[Colforsin co-treated with Rolipram co-treated with Picrotoxin] results in increased phosphorylation of MAPK3 protein] (PMID 35137321)
- [Hexachlorocyclohexane co-treated with the compound] results in decreased expression of NOX1 protein (PMID 30240590)
- [the compound co-treated with NR1I2 protein] results in increased expression of PON1 mRNA (PMID 24615737)
- [the compound co-treated with RXRA protein co-treated with NR1I2 protein] results in increased expression of PON1 mRNA (PMID 24615737)
- benzoylcarbonyl-aspartyl-glutamyl-valyl-aspartyl-fluoromethyl ketone inhibits the reaction [the compound results in increased cleavage of PARP1 protein] (PMID 15183012)
- [the compound co-treated with RXRA protein] results in increased expression of PON1 mRNA (PMID 24615737)
- benzoylcarbonyl-aspartyl-glutamyl-valyl-aspartyl-fluoromethyl ketone inhibits the reaction [the compound results in increased cleavage of and results in increased activity of PRKCD protein] (PMID 12831855)
- the compound results in increased cleavage of and results in increased activity of PRKCD protein (PMID 12831855)
- the compound results in increased phosphorylation of and results in increased cleavage of PRKCD protein (PMID 21801747)
- Nifedipine inhibits the reaction [the compound results in increased secretion of PRL protein] (PMID 15811834)
- the compound inhibits the reaction [Dihydrotestosterone binds to SHBG protein] (PMID 9171990)
- the compound inhibits the reaction [SLC6A3 protein affects the export of Dopamine] (PMID 19479021)

Effects on cell and tissue processes:
- the compound results in decreased aldehyde dehydrogenase [NAD(P)+] activity, in Substantia Nigra, Neurons (PMID 24491970)
- the compound results in increased cell death, in Mesencephalon, Dopaminergic Neurons, Cell Line (PMID 28844784)
- the compound results in decreased positive regulation of cell population proliferation, in Neural Stem Cells, Cells, Cultured (PMID 27816694)
- the compound results in increased positive regulation of cellular metabolic process, in PC12 Cells, Mitochondria (PMID 28774849)
- the compound results in increased positive regulation of cellular metabolic process, in Neurons, Cell Line, Transformed, Mitochondria (PMID 28774849)
- the compound inhibits the reaction [Potassium Chloride results in increased positive regulation of cytosolic calcium ion concentration], in PC12 Cells (PMID 28774849)
- the compound results in increased positive regulation of glial cell differentiation, in Neural Stem Cells, Cells, Cultured (PMID 27816694)
- the compound results in decreased positive regulation of neuron differentiation, in Neural Stem Cells, Cells, Cultured (PMID 27816694)
- the compound inhibits the reaction [NGF protein results in increased positive regulation of neuron projection development], in PC12 Cells (PMID 28385489)
- the compound inhibits the reaction [3,5-dihydroxyphenylglycine results in increased positive regulation of translation], in Hippocampus (PMID 35137321)
- acetovanillone inhibits the reaction [[Hexachlorocyclohexane co-treated with the compound] results in increased reactive oxygen species biosynthetic process], in Dopaminergic Neurons, Cell Line (PMID 30240590)
- diphenyleneiodonium inhibits the reaction [[Hexachlorocyclohexane co-treated with the compound] results in increased reactive oxygen species biosynthetic process], in Dopaminergic Neurons, Cell Line (PMID 30240590)
- [Hexachlorocyclohexane co-treated with the compound] results in increased reactive oxygen species biosynthetic process, in Dopaminergic Neurons, Cell Line (PMID 30240590)
- the compound affects transmission of nerve impulse, in Cerebral Cortex, Neurons, Cells, Cultured (PMID 38599286)

Compound: Dieldrin (MeSH D004026)
